UMP biosynthesis via de novo pathway in Clostridium botulinum (strain Langeland / NCTC 10281 / Type F)

Class: Pyrimidine metabolism

Sub-pathway: (S)-dihydroorotate from bicarbonate
Step 1 of 3: Carbamoyl phosphate synthase large chain, gene carB (CLI_1839), UniProt A7GE89, EC 6.3.4.16, 6.3.5.5
  hydrogencarbonate + L-glutamine + 2 ATP + H2O = carbamoyl phosphate + L-glutamate + 2 ADP + phosphate + 2 H(+) [RHEA:18633]
  hydrogencarbonate + NH4(+) + 2 ATP = carbamoyl phosphate + 2 ADP + phosphate + 2 H(+) [RHEA:18029]
  Cofactors: Mg(2+), Mn(2+)
  Evidence for the pathway: by sequence model
Step 2 of 3: Aspartate carbamoyltransferase catalytic subunit, gene pyrB (CLI_3380), UniProt A7GII2, EC 2.1.3.2
  carbamoyl phosphate + L-aspartate = N-carbamoyl-L-aspartate + phosphate + H(+) [RHEA:20013]
  Function: Catalyzes the condensation of carbamoyl phosphate and aspartate to form carbamoyl aspartate and inorganic phosphate, the committed step in the de novo pyrimidine nucleotide biosynthesis pathway.
  Evidence for the pathway: by sequence model

Sub-pathway: UMP from orotate
Step 1 of 2: Orotate phosphoribosyltransferase, gene pyrE (CLI_3374), UniProt A7GIH6, EC 2.4.2.10
  orotidine 5'-phosphate + diphosphate = orotate + 5-phospho-alpha-D-ribose 1-diphosphate [RHEA:10380]
  Cofactors: Mg(2+)
  Function: Catalyzes the transfer of a ribosyl phosphate group from 5-phosphoribose 1-diphosphate to orotate, leading to the formation of orotidine monophosphate (OMP).
  Evidence for the pathway: by sequence model
Step 2 of 2: Orotidine 5'-phosphate decarboxylase, gene pyrF (CLI_3377), UniProt A7GIH9, EC 4.1.1.23
  orotidine 5'-phosphate + H(+) = UMP + CO2 [RHEA:11596]
  Evidence for the pathway: by sequence model
